ACACB (Homo sapiens): relations recorded in PhosphoSitePlus

ACACB has its phosphorylation controlled by PRKAA1 [PMID 12068056, 12391032, 12413941, 12488245, 14532170, 15383373 and 15 more].